MNXR175745: SHIP2

Reaction: 1-PHOSPHATIDYL-1D-MYO-INOSITOL-34-BISPH + phosphate = PHOSPHATIDYLINOSITOL-345-TRIPHOSPHATE + H2O
Mass and charge balanced.
EC numbers: 3.1.3.86 (phosphatidylinositol-3,4,5-trisphosphate 5-phosphatase)

The same reaction in each source database:
- ModelSEED rxn20821 (SHIP2; 1-phosphatidyl-1D-myo-inositol-3,4,5-trisphosphate 5-phosphohydrolase; RXN-10036.c; SHIP; SHIP1; p150Ship; phosphatidylinositol-3,4,5-trisphosphate 5-phosphatase): H2O + PHOSPHATIDYLINOSITOL-345-TRIPHOSPHATE = Phosphate + 1-PHOSPHATIDYL-1D-MYO-INOSITOL-34-BISPH
- ModelSEED rxn20822 (SHIP2; 1-phosphatidyl-1D-myo-inositol-3,4,5-trisphosphate 5-phosphohydrolase; RXN-10036.n; SHIP; SHIP1; p150Ship; phosphatidylinositol-3,4,5-trisphosphate 5-phosphatase): H2O + PHOSPHATIDYLINOSITOL-345-TRIPHOSPHATE = Phosphate + 1-PHOSPHATIDYL-1D-MYO-INOSITOL-34-BISPH
